# TSSK1B
Type: protein
Organism: Homo sapiens
Identifier: Q9BXA7
Protein name: Testis-specific serine/threonine-protein kinase 1

Curated causal relations that act on it:
1. TSSK1B (Testis-specific serine/threonine-protein kinase 1) up-regulates the activity of TSSK1B by phosphorylation at Thr174 (GRMALSKtFCGSPAY).
  Evidence (PMID 15733851; in vitro): Electrospray Q‐TOF2 mass spectroscopy analysis of a trypsin digested TSSK1 purified from E. coli, revealed that it was phosphorylated at its T‐loop residue (Fig. 2D), indicating that TSSK1 as was previously shown for MELK [18], can autophosphorylate its T‐loop Thr residue.